Source: MetaCyc pathway diagram

Processes:
1. D-xylulose 5-phosphate + H+ + CTP => CDP-D-xylulose + diphosphate
   catalysed by: AbpA (needs or is activated by Fe2+, Mn2+, Mg2+, Co2+, Ni2+, Zn2+, Fe3+) (inhibited by Cu2+, EDTA)
2. H+ + CDP-D-xylulose + NAD(P)H => NAD(P)+ + CDP-D-arabinitol
   catalysed by: AbpB

The pathway described above is: CDP-D-arabitol biosynthesis

Identifier: PWY-6998
